One subsystem of Koduru2022 - Lactobacillus plantarum JDM1 (BioModels MODEL2210190007), a genome-scale metabolic model of Lactiplantibacillus plantarum JDM1: 27 reactions and 32 genes.

1. cyclopropane fatty acid synthase (n18:0), EC 2.1.1.79
   cis-Octadec-2-enoyl-[acyl-carrier-protein] + S-Adenosyl-L-methionine → S-Adenosyl-L-homocysteine + cyclopropanoyl octadecanoyl-[acyl-carrier protein] + H+  (cytosol)
   Genes: COBRAProtein150 [JDM1_RS12765] or COBRAProtein149 [JDM1_RS07185]

2. 1-Acyl-glycerol-3-phosphate acyltransferase (Lb plantarum specific), EC 2.3.1.51
   0.12 cis-Hexadec-2-enoyl-[acyl-carrier protein] + 0.32 cis-Octadec-2-enoyl-[acyl-carrier-protein] + 0.01 1-Acyl-sn-glycerol 3-phosphate (Lb plantarum specific) + 0.25 cyclopropanoyl octadecanoyl-[acyl-carrier protein] + 0.03 Tetradecanoyl acyl carrier protein + 0.02 Octadecanoyl-ACP (n-C18:0ACP) + 0.26 Hexadecanoyl acyl carrier protein → acyl carrier protein + 0.01 phosphatidic acid (Lb plantarum specific)  (cytosol)
   Genes: COBRAProtein73 [JDM1_RS08590]

3. CDP-Diacylglycerol synthetase (LPL specific), EC 2.7.7.41
   CTP + H+ + 0.01 phosphatidic acid (Lb plantarum specific) ⇌ 0.01 CDPdiacylglycerol (LPL specific) + Diphosphate  (cytosol)
   Genes: COBRAProtein119 [JDM1_RS08540]

4. Phosphatidylglycerol synthase (LPL specific), EC 2.7.8.5
   0.01 CDPdiacylglycerol (LPL specific) + sn-Glycerol 3-phosphate ⇌ CMP + H+ + 0.01 pgp_LME  (cytosol)
   Genes: COBRAProtein436 [JDM1_RS09715]

5. Phosphatidylglycerol phosphate phosphatase (LPL specific), EC 3.1.3.27
   H2O + 0.01 pgp_LME → 0.01 Phospatidylglycerol (LPL specific) + Phosphate  (cytosol)
   Genes: COBRAProtein584 [JDM1_RS13455]

6. Cardiolipin Synthase (LPL specific), EC 2.7.8.41
   0.02 Phospatidylglycerol (LPL specific) ⇌ 0.01 Cardiolipin (LPL specific) + Glycerol  (cytosol)
   Genes: COBRAProtein165 [JDM1_RS13195]

7. glycerol kinase, EC 2.7.1.30
   ATP + Glycerol → ADP + sn-Glycerol 3-phosphate + H+  (cytosol)
   Genes: COBRAProtein358 [JDM1_RS03480] or COBRAProtein357 [JDM1_RS01630]

8. glycerol-3-phosphate cytidylyltransferase, EC 2.7.7.39
   CTP + sn-Glycerol 3-phosphate + H+ → CDPglycerol + Diphosphate  (cytosol)
   Genes: COBRAProtein283 [JDM1_RS05285]

9. glycerol 3 phosphate dehydrogenase FAD, EC 1.1.99.5
   FAD + sn-Glycerol 3-phosphate ⇌ Dihydroxyacetone phosphate + FADH2  (cytosol)
   Genes: COBRAProtein284 [JDM1_RS01635]

10. glycerol-3-phosphate dehydrogenase (NAD), EC 1.1.1.94
   sn-Glycerol 3-phosphate + NAD+ ⇌ Dihydroxyacetone phosphate + H+ + NADH  (cytosol)
   Genes: COBRAProtein285 [JDM1_RS03135]

11. glycerol 3 phosphate dehydrogenase NADP, EC 1.1.1.94
   sn-Glycerol 3-phosphate + NADP+ ⇌ Dihydroxyacetone phosphate + H+ + NADPH  (cytosol)
   Genes: COBRAProtein285 [JDM1_RS03135]

12. glycerol 3 phosphate dehydrogenase menaquinone 7, EC 1.1.99.5
   sn-Glycerol 3-phosphate + Menaquinone 7 → Dihydroxyacetone phosphate + Menaquinol 7  (cytosol)
   Genes: COBRAProtein284 [JDM1_RS01635] Closed in the default model.

13. glycerol 3-phosphate oxidase, EC 1.1.3.21
   sn-Glycerol 3-phosphate + O2 → Dihydroxyacetone phosphate + Hydrogen peroxide  (cytosol)
   Genes: COBRAProtein284 [JDM1_RS01635]

14. glycerol 3-phosphate acyltransferase (Lb plantarum specific), EC 2.3.1.15
   0.12 cis-Hexadec-2-enoyl-[acyl-carrier protein] + 0.32 cis-Octadec-2-enoyl-[acyl-carrier-protein] + 0.25 cyclopropanoyl octadecanoyl-[acyl-carrier protein] + sn-Glycerol 3-phosphate + 0.03 Tetradecanoyl acyl carrier protein + 0.02 Octadecanoyl-ACP (n-C18:0ACP) + 0.26 Hexadecanoyl acyl carrier protein → acyl carrier protein + 0.01 1-Acyl-sn-glycerol 3-phosphate (Lb plantarum specific)  (cytosol)
   Genes: COBRAProtein308 [JDM1_RS06900] or COBRAProtein309 [JDM1_RS07760]

15. CDP-acylglycerol synthetase, EC 2.7.7.41
   0.01 1-Acyl-sn-glycerol 3-phosphate (Lb plantarum specific) + CTP + H+ ⇌ 0.01 cdpmag_LPL + Diphosphate  (cytosol)
   Genes: COBRAProtein119 [JDM1_RS08540]

16. Phosphatidylglycerol synthase (LPL specific), EC 2.7.8.5
   cdpmag_LPL + sn-Glycerol 3-phosphate ⇌ CMP + H+ + lpg_LPL  (cytosol)
   Genes: COBRAProtein436 [JDM1_RS09715]

17. lysylphosphatidyl-glycerol synthetase
   L-Lysine-tRNA (Lys) + 0.01 Phospatidylglycerol (LPL specific) → 0.01 1-lysyl-phosphatidyl glycerol (LPL specific) + tRNA(Lys)  (cytosol)
   Genes: COBRAProtein435 [JDM1_RS02825]

18. Phosphatidate phosphatase (LPL specific), EC 3.1.3.4
   H2O + 0.01 phosphatidic acid (Lb plantarum specific) → 0.01 12dgr_LPL + Phosphate  (cytosol)
   Genes: COBRAProtein539 [JDM1_RS05625]

19. UDP glucosyltransferase
   0.01 12dgr_LPL + UDPglucose → H+ + 0.01 m12dg_LPL + UDP  (cytosol)
   Genes: COBRAProtein724 [JDM1_RS09150]

20. UDP glucosyltransferase
   0.01 m12dg_LPL + UDPglucose → 0.01 d12dg_LPL + H+ + UDP  (cytosol)
   Genes: COBRAProtein724 [JDM1_RS09150]

21. CPS synthase complex, LPL specific
   0.5 dTDP-6-deoxy-L-mannose + H2O + 0.25 UDPglucose + 0.25 UDPgalactose ⇌ capsular polysaccharide linkage unit, LPL specific + 0.5 dTDP + 2 H+ + 0.5 UDP  (cytosol)
   Genes: COBRAProtein167 [JDM1_RS08760] and COBRAProtein168 [JDM1_RS08765] and COBRAProtein169 [JDM1_RS08770] and COBRAProtein170 [JDM1_RS08775] and COBRAProtein171 [JDM1_RS08780] and COBRAProtein172 [JDM1_RS08785] and COBRAProtein173 [JDM1_RS08795] and COBRAProtein174 [JDM1_RS08800] and COBRAProtein175 [JDM1_RS08805]

22. Diacylglycerol kinase (LPL specific), EC 2.7.1.107
   ATP + 0.01 dag_LME → ADP + H+ + 0.01 phosphatidic acid (Lb plantarum specific)  (cytosol)
   Genes: COBRAProtein201 [JDM1_RS07220] or COBRAProtein200 [JDM1_RS04720] or COBRAProtein202 [JDM1_RS08275]

23. Glycerophosphodiester phosphodiesterase (sn-Glycero-3-phosphocholine), EC 3.1.4.46
   sn-Glycero-3-phosphocholine + H2O → Choline + sn-Glycerol 3-phosphate + H+  (cytosol)
   Genes: COBRAProtein366 [JDM1_RS09885] or COBRAProtein364 [JDM1_RS05685] or COBRAProtein365 [JDM1_RS06675]

24. Glycerophosphodiester phosphodiesterase (Glycerophosphoethanolamine), EC 3.1.4.46
   sn-Glycero-3-phosphoethanolamine + H2O → Ethanolamine + sn-Glycerol 3-phosphate + H+  (cytosol)
   Genes: COBRAProtein366 [JDM1_RS09885] or COBRAProtein364 [JDM1_RS05685] or COBRAProtein365 [JDM1_RS06675]

25. Glycerophosphodiester phosphodiesterase (Glycerophosphoserine), EC 3.1.4.46
   Glycerophosphoserine + H2O → sn-Glycerol 3-phosphate + H+ + L-Serine  (cytosol)
   Genes: COBRAProtein366 [JDM1_RS09885] or COBRAProtein364 [JDM1_RS05685] or COBRAProtein365 [JDM1_RS06675]

26. Glycerophosphodiester phosphodiesterase (Glycerophosphoglycerol), EC 3.1.4.46
   Glycerophosphoglycerol + H2O → sn-Glycerol 3-phosphate + Glycerol + H+  (cytosol)
   Genes: COBRAProtein366 [JDM1_RS09885] or COBRAProtein364 [JDM1_RS05685] or COBRAProtein365 [JDM1_RS06675]

27. Glycerophosphodiester phosphodiesterase (Glycerophosphoinositol), EC 3.1.4.46
   sn-Glycero-3-phospho-1-inositol + H2O → sn-Glycerol 3-phosphate + H+ + myo-Inositol  (cytosol)
   Genes: COBRAProtein366 [JDM1_RS09885] or COBRAProtein364 [JDM1_RS05685] or COBRAProtein365 [JDM1_RS06675]

Genes: COBRAProtein73, COBRAProtein119, COBRAProtein150, COBRAProtein149, COBRAProtein165, COBRAProtein167, COBRAProtein168, COBRAProtein169, COBRAProtein170, COBRAProtein171, COBRAProtein172, COBRAProtein173, COBRAProtein174, COBRAProtein175, COBRAProtein201, COBRAProtein200, COBRAProtein202, COBRAProtein283, COBRAProtein284, COBRAProtein285, COBRAProtein308, COBRAProtein309, COBRAProtein358, COBRAProtein357, COBRAProtein366, COBRAProtein364, COBRAProtein365, COBRAProtein435, COBRAProtein436, COBRAProtein539, COBRAProtein584, COBRAProtein724

Subsystem: Glycerophospholipid metabolism